A KEGG ortholog group

## Functional classification
KEGG Orthology (KO) > Brite Hierarchies > Protein families: signaling and cellular processes > Exosome
KEGG Orthology (KO) > Brite Hierarchies > RNA family > Non-coding RNAs
Exosome > Exosomal RNA > Exosomal RNA of haemopoietic cells
Non-coding RNAs > Small non-coding RNA > Micro RNA

This ortholog is microRNA 328.
KEGG ortholog K17121
Symbol: MIR328

## Genes in model organisms
Homo sapiens (human): MIR328
Mus musculus (house mouse): Mir328
Rattus norvegicus (rat): Mir328, Mir328b

## References
Wang R et al. Circulating microRNAs are promising novel biomarkers of acute myocardial infarction. Intern Med 50:1789-95 (2011) PMID:21881276
